Protein Synthesis: Glutamic Acid
Source: PathBank, through Pathway Commons. Organism: Homo sapiens.
Pathway Commons derived these pairs by rule from the database's reactions. Any PMIDs belong to those reactions, and may not test the pair.

Network:
- Each of L-glutamic acid, adenosine 5'-monophosphate is consumed under control of EPRS1.
- L-glutamic acid is used to produce adenosine 5'-monophosphate.
- adenosine 5'-monophosphate is used to produce ATP, L-glutamic acid.
- EPRS1 controls production of L-glutamic acid, adenosine 5'-monophosphate.
- adenosine 5'-monophosphate reacts with diphosphate(4-).
- Found in complexes with one another: FAU, RACK1, RPL10, RPL10A, RPL11, RPL12, RPL13, RPL13A, RPL14, RPL15, RPL17, RPL18, RPL18A, RPL19, RPL21, RPL22, RPL23, RPL23A, RPL24, RPL26, RPL27, RPL27A, RPL28, RPL29, RPL3, RPL30, RPL31, RPL32, RPL34, RPL35, RPL35A, RPL36, RPL36A, RPL37, RPL37A, RPL38, RPL39, RPL4, RPL41, RPL5, RPL6, RPL7, RPL7A, RPL8, RPL9, RPLP0, RPLP1, RPLP2, RPS10, RPS11, RPS12, RPS13, RPS14, RPS15, RPS15A, RPS16, RPS17, RPS18, RPS19, RPS2, RPS20, RPS21, RPS23, RPS24, RPS25, RPS26, RPS27, RPS28, RPS29, RPS3, RPS3A, RPS4X, RPS5, RPS6, RPS7, RPS8, RPS9, RPSA, UBA52 [PMID 11960984, 12777385, 14681386, 14681455, 14743216, 15883184 and 7 more].
- Found in complexes with one another: FAU, RACK1, RPL10, RPL10A, RPL11, RPL12, RPL13, RPL13A, RPL14, RPL15, RPL17, RPL18, RPL18A, RPL19, RPL21, RPL22, RPL23, RPL23A, RPL24, RPL26, RPL27, RPL27A, RPL28, RPL29, RPL3, RPL30, RPL31, RPL32, RPL34, RPL35, RPL35A, RPL36, RPL36A, RPL37, RPL37A, RPL38, RPL39, RPL4, RPL41, RPL5, RPL6, RPL7, RPL7A, RPL8, RPL9P7, RPLP0, RPLP1, RPLP2, RPS10, RPS11, RPS12, RPS13, RPS14, RPS15, RPS15A, RPS16, RPS17, RPS18, RPS19, RPS2, RPS20, RPS21, RPS23, RPS24, RPS25, RPS26, RPS27, RPS28, RPS29, RPS3, RPS3A, RPS4X, RPS5, RPS6, RPS7, RPS8, RPS9, RPSA, UBA52 [PMID 12777385, 14681386, 14681455, 25901680, 26684695, 30075139 and 2 more].
- Found in complexes with one another: FAU, RACK1, RPL10, RPL10A, RPL11, RPL12, RPL13, RPL13A, RPL14, RPL15, RPL17, RPL18, RPL18A, RPL19, RPL21, RPL22, RPL23, RPL23A, RPL24, RPL26, RPL27, RPL27A, RPL28, RPL29, RPL3, RPL30, RPL31, RPL32, RPL34, RPL35, RPL35A, RPL36, RPL36A, RPL37, RPL37A, RPL38, RPL39, RPL4, RPL41, RPL5, RPL6, RPL7, RPL7A, RPL8, RPL9P8, RPLP0, RPLP1, RPLP2, RPS10, RPS11, RPS12, RPS13, RPS14, RPS15, RPS15A, RPS16, RPS17, RPS18, RPS19, RPS2, RPS20, RPS21, RPS23, RPS24, RPS25, RPS26, RPS27, RPS28, RPS29, RPS3, RPS3A, RPS4X, RPS5, RPS6, RPS7, RPS8, RPS9, RPSA, UBA52 [PMID 12777385, 14681386, 14681455, 25901680, 26684695, 30075139 and 2 more].

Genes (82): EPRS1, FAU, RACK1, RPL10, RPL10A, RPL11, RPL12, RPL13, RPL13A, RPL14, RPL15, RPL17, RPL18, RPL18A, RPL19, RPL21, RPL22, RPL23, RPL23A, RPL24, RPL26, RPL27, RPL27A, RPL28, RPL29, RPL3, RPL30, RPL31, RPL32, RPL34, RPL35, RPL35A, RPL36, RPL36A, RPL37, RPL37A, RPL38, RPL39, RPL4, RPL41, RPL5, RPL6, RPL7, RPL7A, RPL8, RPL9, RPL9P7, RPL9P8, RPLP0, RPLP1, RPLP2, RPS10, RPS11, RPS12, RPS13, RPS14, RPS15, RPS15A, RPS16, RPS17, RPS18, RPS19, RPS2, RPS20, RPS21, RPS23, RPS24, RPS25, RPS26, RPS27, RPS28, RPS29, RPS3, RPS3A, RPS4X, RPS5, RPS6, RPS7, RPS8, RPS9, RPSA, UBA52
Small molecules (4): ATP; L-glutamic acid; adenosine 5'-monophosphate; diphosphate(4-)